XMP biosynthesis via de novo pathway in Bacillus subtilis (strain 168)

Class: Purine metabolism

Sub-pathway: XMP from IMP
Step 1 of 1: Inosine-5'-monophosphate dehydrogenase, gene guaB (BSU00090), UniProt P21879, EC 1.1.1.205
  IMP + NAD(+) + H2O = XMP + NADH + H(+) [RHEA:11708]
  Cofactors: K(+)
  Regulation: Mycophenolic acid (MPA) is a non-competitive inhibitor that prevents formation of the closed enzyme conformation by binding to the same site as the amobile flap. In contrast, mizoribine monophosphate (MZP) is a competitive inhibitor that induces the closed conformation. MPA is a potent inhibitor of mammalian IMPDHs but a poor inhibitor of the bacterial enzymes. MZP is a more potent inhibitor of bacterial IMPDH.
  Evidence for the pathway: by sequence model
